SCO3606 regulon
Streptomyces coelicolor A3(2), Abasy Atlas

Targets (3):
- SCO1541, regulator: weak evidence
- SCO3925, transcriptional regulator: weak evidence
- redD (SCO5877), transcriptional regulator RedD: weak evidence
